Pathway figure: Shedding Light on Microbial “Dark Matter”: Insights Into Novel Cloacimonadota and Omnitrophota From an Antarctic Lake
Paper: Shedding Light on Microbial “Dark Matter”: Insights Into Novel Cloacimonadota and Omnitrophota From an Antarctic Lake. Timothy J. Williams, et al. Front Microbiol. 2021;12:741077. PMC8542988, F3
Possible Homo sapiens genes, matched automatically to the figure's text: RAN, TST, GH2

Caption: Metabolic capacity of Cloacimonadota. Metabolic capacities inferred from MAGs for (A) Candidatus Stygibacter and (B) Candidatus Celaenobacter. AAT, amino acid transporter; ABC, ATP-binding cassette transport system; BCAA, branched-chain amino acids; CoB-SH, coenzyme B; CoM-SH, coenzyme M; CoM-S-S-CoB, heterodisulfide; Dfr, desulfoferrodoxin; Feo, ferrous iron transporter; Fhu iron ABC transporter; Foc, formate transporter; GH, glycoside hydrolase; Hdr, heterodisulfide reductase; HppA, pyrophosphate-energized sodium pump; Mal, maltooligosaccharide transport system (permease + solute-binding protein); Kat, catalase; Liv, branched-chain amino acid ABC transporter; Mbh, membrane-bound [NiFe] hydrogenase; Mrp, multicomponent Na+:H+ antiporter; Msm, multiple sugar ABC transporter; Mvh, cytoplasmic [NiFe] hydrogenase; Nqr, sodium-translocating NADH:quinone oxidoreductase; PEP, phosphoenolpyruvate; PGA, poly-γ-glutamate; Pgs, poly-γ-glutamate synthase; Phn, phosphonate ABC transporter; PiT, inorganic phosphate transporter; PKD, Polycystic Kidney Disease domain (implicated in adhesion); Rnf, ferredoxin:NAD+-oxidoreductase complex; rTCA cycle, reverse tricarboxylic acid cycle; S*, unknown sulfur species; TST, thiosulfate:sulfurtransferase (rhodanese-like) (periplasmic); Znu, zinc ABC transporter; ZupT, zinc transporter. Note that the precise sulfur oxidation pathway for (B) is speculative; thiosulfate is shown here as the source of reductant, but the identity of the sulfur species is unclear.
